Emerging roles of TRIM21 in coordinating cancer metabolism, immunity and cancer treatment
The emerging roles of TRIM21 in coordinating cancer metabolism, immunity and cancer treatment. Xintian Chen, et al. Front Immunol. 2022;13:968755. PMC9506679, F2

Model shows the regulatory mechanism of TRIM21. Multiple mechanisms are involved in the regulation of TRIM21 expression. TRIM21 expression is augmented by stimulation with IFNs induced by IRFs. There is a feedback mechanism to inhibit IFN production by promoting the ubiquitination and subsequent proteasomal degradation of IRFs. PRMT5-induced arginine methylation inhibits TRIM21 function, while HDAC6 deacetylates TRIM21 to promote its homodimerization and stabilizes its ubiquitination function. ISGylated by HERC5 also leads to enhanced TRIM21 E3 ligase activity. JAK/STAT signaling pathway induces the expression of TRIM21, while PI3K/AKT pathway activity is negatively correlated with TRIM21 expression. Propofol downregulates TRIM21 expression without detailed mechanism.

Possible Homo sapiens genes, matched automatically to the figure's text: HDAC6, TRIM21, HERC5, IRF3
